Glutamate Metabolism in Escherichia coli APEC O1
Subsystem of iAPECO1_1312, a genome-scale metabolic model of Escherichia coli APEC O1. It holds 6 reactions and 10 genes.

1. Glutaminase (GLUNpp), EC 6.3.5.2, 4.3.3.6, 6.3.5.5, 1.4.7.1, 6.3.5.4, 3.5.1.2, 6.3.4.2, 1.4.1.13, 3.5.1.38
   L-Glutamine + H2O => L-Glutamate + Ammonium  (periplasm)
   Genes: APECO1_RS16750
   Rhea 15892, 15889; KEGG R00256; MetaNetX MNXR100030

2. Glutamine synthetase (GLNS), EC 6.3.1.2
   ATP + L-Glutamate + Ammonium => ADP + L-Glutamine + H+ + Phosphate  (cytosol)
   Genes: APECO1_RS22110
   Rhea 16172, 16171; KEGG R00253; MetaNetX MNXR100024

3. Glutaminase (GLUN), EC 6.3.5.2, 4.3.3.6, 6.3.5.5, 1.4.7.1, 6.3.5.4, 3.5.1.2, 6.3.4.2, 1.4.1.13, 3.5.1.38
   L-Glutamine + H2O => L-Glutamate + Ammonium  (cytosol)
   Genes: pabB [APECO1_RS09690] or APECO1_RS02480 or APECO1_RS08365
   Rhea 15892, 15889; KEGG R00256; MetaNetX MNXR100030

4. Glutamate Decarboxylase (GLUDC), EC 4.1.1.15
   L-Glutamate + H+ => 4-Aminobutanoate + CO2  (cytosol)
   Genes: APECO1_RS08230 or APECO1_RS20160
   Rhea 17787, 17785; KEGG R00261; MetaNetX MNXR95942

5. Glutamate dehydrogenase (NADP) (GLUDy), EC 1.4.1.13, 1.4.1.3, 1.4.1.4
   L-Glutamate + H2O + NADP+ <=> 2-Oxoglutarate + H+ + NADPH + Ammonium  (cytosol)
   Genes: APECO1_RS09435
   Rhea 11613, 11614; KEGG R00248; MetaNetX MNXR100086

6. Glutamate synthase (NADPH) (GLUSy), EC 1.4.1.13
   2-Oxoglutarate + L-Glutamine + H+ + NADPH => 2 L-Glutamate + NADP+  (cytosol)
   Genes: APECO1_RS18510 and APECO1_RS18515
   Rhea 15503, 15501; KEGG R00114; MetaNetX MNXR100291